quercetin-3,3'-bissulfate 7-sulfotransferase
EC 2.8.2.28
Class: Transferases > Transferring sulfur-containing groups > Sulfotransferases
Systematic name: 3'-phosphoadenylyl-sulfate:quercetin-3,3'-bissulfate 7-sulfonotransferase
Also called: flavonol 7-sulfotransferase; 7-sulfotransferase; PAPS:flavonol 3,3'/3,4'-disulfate 7-sulfotransferase; 3'-phosphoadenylyl-sulfate:quercetin-3,3'-bissulfate 7-sulfotransferase

Reaction
- 3'-phosphoadenylyl sulfate + quercetin 3,3'-bissulfate = adenosine 3',5'-bisphosphate + quercetin 3,7,3'-trissulfate

Reactions in KEGG
- Quercetin 3,4'-bissulfate + 3'-Phosphoadenylyl sulfate <=> Quercetin 3,4',7-trissulfate + Adenosine 3',5'-bisphosphate (R06809)
- 3'-Phosphoadenylyl sulfate + Quercetin 3,3'-bissulfate <=> Adenosine 3',5'-bisphosphate + Quercetin 3,3',7-trissulfate (R03289)

Substrates
- 3'-phosphoadenylyl sulfate; quercetin 3,3'-bissulfate

Products
- adenosine 3',5'-bisphosphate; quercetin 3,7,3'-trissulfate

Pathways
- Flavone and flavonol biosynthesis (map00944)

Comment
- Quercetin 3,4'-bissulfate can also act as acceptor.

History
- EC 2.8.2.28 created 1992

References
- Varin L. Enzymatic synthesis of sulfated flavonoids in Flaveria spp. Bull Liaison-Groupe Polyphenols 14:248-257 (1988)
